Organism: Homo sapiens
Source: PhosphoSitePlus disease-associated sites

Proteins with other changes (1):
- LMNA (lamin A/C): S404-p mutation of site; PMID 18808171

Disease: Emery-Dreifuss muscular dystrophy
